One subsystem of iEC1368_DH5a, a genome-scale metabolic model of Escherichia coli DH5[alpha]: 14 reactions and 22 genes.
The model file names no subsystems; reactions are grouped by the subsystem or pathway that their identifiers have in BiGG, VMH, KEGG or MetaCyc, so a group may be only a fragment of its pathway.

reaction | equation | compartment | EC | gene rule | PMID
Fumarate reductase | 2-Demethylmenaquinol 8 + Fumarate → 2-Demethylmenaquinone 8 + Succinate | cytosol | 1.3.99.1 | FrdD and FrdC and FrdB and FrdA | -
Succinyl-CoA synthetase (ADP-forming) | ATP + Coenzyme A + Succinate ⇌ ADP + Phosphate + Succinyl-CoA | cytosol | 6.2.1.5 | SucC and SucD | -
Fumarase | Fumarate + H2O ⇌ L-Malate | cytosol | 4.2.1.2 | FumA or FumB or FumC | -
Malate dehydrogenase | L-Malate + Nicotinamide adenine dinucleotide ⇌ H+ + Nicotinamide adenine dinucleotide - reduced + Oxaloacetate | cytosol | 1.1.1.37, 1.1.1.299 | Mdh | -
Citrate synthase | Acetyl-CoA + H2O + Oxaloacetate → Citrate + Coenzyme A + H+ | cytosol | 2.3.3.16, 2.3.3.1, 2.3.3.3 | GltA | -
Aconitase (half-reaction A, Citrate hydro-lyase) | Citrate ⇌ Cis-Aconitate + H2O | cytosol | 4.2.1.3 | AcnB or AcnA | -
Aconitase (half-reaction B, Isocitrate hydro-lyase) | Cis-Aconitate + H2O ⇌ Isocitrate | cytosol | 4.2.1.3 | AcnB or AcnA | -
Isocitrate dehydrogenase (NADP) | Isocitrate + Nicotinamide adenine dinucleotide phosphate ⇌ 2-Oxoglutarate + CO2 + Nicotinamide adenine dinucleotide phosphate - reduced | cytosol | 1.1.1.42 | Icd | -
2-Oxogluterate dehydrogenase | 2-Oxoglutarate + Coenzyme A + Nicotinamide adenine dinucleotide → CO2 + Nicotinamide adenine dinucleotide - reduced + Succinyl-CoA | cytosol | 1.2.1.52, 2.3.1.61, 1.8.1.4, 1.2.4.2 | Lpd and SucA and SucB | -
Citrate lyase | Citrate → Acetate + Oxaloacetate | cytosol | 4.1.3.6 | (CitF and CitE and CitD) and CitX | -
Malate oxidase | L-Malate + O2 ⇌ Hydrogen peroxide + Oxaloacetate | cytosol | 1.1.5.4 | - | -
Malate dehydrogenase (ubiquinone 8 as acceptor) | L-Malate + Ubiquinone-8 → Oxaloacetate + Ubiquinol-8 | cytosol | - | Mqo | -
Malate dehydrogenase (menaquinone 8 as acceptor) | L-Malate + Menaquinone 8 → Menaquinol 8 + Oxaloacetate | cytosol | - | Mqo | -
Fumarate reductase | Fumarate + Menaquinol 8 → Menaquinone 8 + Succinate | cytosol | - | FrdD and FrdC and FrdB and FrdA | -

Subsystem: Citric Acid Cycle